Curated chemical-gene interactions, Comparative Toxicogenomics Database
Organism: Mus musculus

Interactions in context:
- the compound inhibits the reaction [OVAL protein results in increased expression of and results in increased secretion of IL13 protein] (PMID 29986831)
- the compound inhibits the reaction [OVAL protein results in increased abundance of Nitric Oxide] (PMID 29986831)

Effects on cell and tissue processes:
- the compound inhibits the reaction [OVAL protein results in increased leukocyte migration involved in inflammatory response], in Lung (PMID 29986831)
- the compound inhibits the reaction [OVAL protein results in increased lipid catabolic process], in Lung (PMID 29986831)
- the compound inhibits the reaction [[OVAL protein results in increased nitric oxide biosynthetic process] which results in increased abundance of Nitric Oxide], in Lung (PMID 29986831)
- the compound inhibits the reaction [OVAL protein results in decreased superoxide dismutase activity], in Lung (PMID 29986831)

Compound: flavocoxid (MeSH C544478)
